A drug

[Properties]
- Formula: C10H15N3. H2SO4
- Exact mass: 275.0940
- Mol weight: 275.33

[Efficacy]
- Antidepressant

Name of this drug: Modaline sulfate (USAN)
KEGG drug D05064

[Cross-references]
- CAS: 2856-75-9
- PubChem: 47206791
- LigandBox: D05064
